Protein: PBL27
Species: Arabidopsis thaliana
Database: Gene Ontology annotations (TAIR)
Regulator gene: AT5G18610, Protein kinase superfamily protein

Targets (1):
- MAPKKK5 (Q9C5H5), mitogen-activated protein kinase kinase kinase 5: target of protein kinase activity, direct assay, PMID 27679653
